Pathway figure: Pathogenesis of autoimmune hemolytic anemias (AIHAs)
Paper: Beneath the surface in autoimmune hemolytic anemia: pathogenetic networks, therapeutic advancements and open questions. Alessandro Costa, et al. Front Immunol. 2025;16(NA). PMC12350407, F1
Text mining of the figure suggests these Homo sapiens genes: CAD, CD4, C5

Caption: Overview of the pathogenesis of autoimmune hemolytic anemias (AIHAs). AIHAs result from a failure of immune tolerance, wherein defects in negative thymic selection permit the survival of autoreactive T lymphocytes. Dysregulation of TH1/TH2 homeostasis, coupled with genetic predisposition, contribute to aberrant B-cell activation. Molecular mimicry, often initiated by viral or bacterial infections, may further drive the clonal expansion of autoreactive B cells. In warm AIHA, autoantibodies primarily mediate EVH through splenic clearance via ADCP and ADCC, with a minor contribution from CDC in the liver. In contrast, in CAD, IgM autoantibodies bind erythrocytes at low temperatures, activating the classical complement pathway and leading to both IVH and EVH, primarily in the liver. ADCC, antibody-dependent cellular cytotoxicity; ADCP, antibody-dependent cellular phagocytosis; CAD, cold agglutinin disease; CDC, complement-dependent cytotoxicity. C3bR, C3b receptor; EVs, extracellular vesicles; EVH, extravascular hemolysis; IVH, intravascular hemolysis; MAC, membrane attack complex; TCR, T-cell receptor. Created in BioRender. Costa, A. (2025) https://BioRender.com/l08cmw5
